Relations of Homo sapiens IFNAR2 in Comparative Toxicogenomics Database, through Pathway Commons
This database curates links between chemicals and genes. Its gene-to-gene pairs are inferred by rule, often only because both genes are linked to the same chemical, so the cited papers may not show a direct effect.

IFNAR2 controls expression of ISG15 [PMID 32796029].
IFNAR2 has its expression controlled by IFNA1; IFNA13; IFNB1.
IFNAR2 is affected by 5-fluorouracil [PMID 16101138, 17088986]; Arsenic [PMID 24675094, 25304211]; Copper [PMID 30911355]; FR900359 [PMID 37730182]; Glyphosate [PMID 31295307]; N(alpha)-methyl-L-tryptophan [PMID 31054353]; Resveratrol [PMID 23557933]; Zinc deficiency [PMID 22171008]; aflatoxin B1 [PMID 27153756]; all-trans-retinoic acid [PMID 33167477]; benzo[a]pyrene [PMID 22228805, 22316170, 27901495]; caffeine [PMID 35688186]; chelator [PMID 30911355]; cisplatin [PMID 21791302]; cobalt dichloride [PMID 17553155]; curcumin [PMID 17979888]; dicrotophos [PMID 28302478]; disodium selenite [PMID 18175754]; methotrexate [PMID 24449571]; methyl methanesulfonate [PMID 23649840]; nickel atom [PMID 24768652, 25583101]; panobinostat [PMID 21791302]; perfluorooctanoic acid [PMID 36326898]; progesterone [PMID 18070364]; sodium arsenite [PMID 34032870].
IFNAR2 is affected by sunitinib [PMID 31533062]; valproic acid [PMID 19101580, 23179753, 25979313, 27188386].